Alloxan
Danio rerio, Comparative Toxicogenomics Database, MeSH D000496

Alloxan results in increased expression of mRNA:
- ins, pck1 (PMID 36089001)

Interactions in context:
- glimepiride promotes the reaction [Alloxan results in increased expression of INS mRNA] (PMID 36089001)
- nimbin analog promotes the reaction [Alloxan results in increased expression of INS mRNA] (PMID 36089001)
- glimepiride inhibits the reaction [Alloxan results in increased expression of PCK1 mRNA] (PMID 36089001)
- nimbin analog affects the reaction [Alloxan results in increased expression of PCK1 mRNA] (PMID 36089001)

Effects on cell and tissue processes:
- Alloxan results in increased apoptotic process, in Insulin-Secreting Cells (PMID 36089001)
- glimepiride inhibits the reaction [Alloxan results in increased apoptotic process], in Insulin-Secreting Cells (PMID 36089001)
- nimbin analog inhibits the reaction [Alloxan results in increased apoptotic process], in Insulin-Secreting Cells (PMID 36089001)
- Alloxan affects glucose metabolic process, in Embryo, Nonmammalian (PMID 36089001)
- [Alloxan affects glucose metabolic process] which results in increased abundance of Glucose, in Embryo, Nonmammalian (PMID 36089001)
- glimepiride inhibits the reaction [[Alloxan affects glucose metabolic process] which results in increased abundance of Glucose], in Embryo, Nonmammalian (PMID 36089001)
- nimbin analog inhibits the reaction [glimepiride inhibits the reaction [[Alloxan affects glucose metabolic process] which results in increased abundance of Glucose]], in Embryo, Nonmammalian (PMID 36089001)
- Alloxan affects glutathione metabolic process, in Insulin-Secreting Cells (PMID 36089001)
- [Alloxan affects glutathione metabolic process] which results in decreased abundance of Glutathione, in Insulin-Secreting Cells (PMID 36089001)
- glimepiride inhibits the reaction [[Alloxan affects glutathione metabolic process] which results in increased abundance of Glutathione], in Insulin-Secreting Cells (PMID 36089001)
- nimbin analog inhibits the reaction [[Alloxan affects glutathione metabolic process] which results in increased abundance of Glutathione], in Insulin-Secreting Cells (PMID 36089001)
- Alloxan results in increased lipid oxidation, in Insulin-Secreting Cells, Intracellular Space (PMID 36089001)
- glimepiride inhibits the reaction [Alloxan results in increased lipid oxidation], in Insulin-Secreting Cells (PMID 36089001)
- nimbin analog inhibits the reaction [Alloxan results in increased lipid oxidation], in Insulin-Secreting Cells (PMID 36089001)
- Alloxan affects reactive oxygen species metabolic process, in Insulin-Secreting Cells (PMID 36089001)
- [Alloxan affects reactive oxygen species metabolic process] which results in increased abundance of Reactive Oxygen Species, in Insulin-Secreting Cells (PMID 36089001)
- glimepiride inhibits the reaction [[Alloxan affects reactive oxygen species metabolic process] which results in increased abundance of Reactive Oxygen Species], in Insulin-Secreting Cells (PMID 36089001)
- nimbin analog inhibits the reaction [[Alloxan affects reactive oxygen species metabolic process] which results in increased abundance of Reactive Oxygen Species], in Insulin-Secreting Cells (PMID 36089001)
- Alloxan affects superoxide metabolic process, in Insulin-Secreting Cells, Intracellular Space (PMID 36089001)
- [Alloxan affects superoxide metabolic process] which results in increased abundance of Superoxides, in Insulin-Secreting Cells, Intracellular Space (PMID 36089001)
- glimepiride inhibits the reaction [[Alloxan affects superoxide metabolic process] which results in increased abundance of Superoxides], in Insulin-Secreting Cells, Intracellular Space (PMID 36089001)
- nimbin analog inhibits the reaction [[Alloxan affects superoxide metabolic process] which results in increased abundance of Superoxides], in Insulin-Secreting Cells, Intracellular Space (PMID 36089001)
